Schematic representation of central yeast metabolism, including the synthetic pathway for formate production
Engineering a Synthetic Dual-Organism System for Hydrogen Production . Zeev Waks, et al. Appl Environ Microbiol. 2009 Apr;75(7):1867-1875. PMC2663214, FIG. 1

Schematic representation of central yeast metabolism, including the synthetic pathway for formate production. Some of the intermediates and metabolic branching points are not illustrated for simplicity. Bold arrows represent heterologous reactions. Dashed lines represent native pathways. PFL is from E. coli, FDH1/2 represents the native FDH1 and -2 from S. cerevisiae, and AdhE represents acetaldehyde/alcohol dehydrogenase E from E. coli. The X represents the deletion of the FDH1 and -2 genes.
